Physiological and Biochemical Response of Tropical Fruits to Hypoxia/Anoxia
Physiological and Biochemical Response of Tropical Fruits to Hypoxia/Anoxia. Noureddine Benkeblia. Front Plant Sci. 2021;12:670803. PMC8322732, F2

Regulations of sugar catabolism, fermentation, glycolysis, and major amino acid metabolism associated with NAD(P) + regeneration and ATP production in terrestrial and wetland plants under O2-deficient conditions. Blue arrows and letters indicate the reactions and enzymes in the up-regulated pathways when the mitochondrial electron transport and the TCA-cycle flux decrease under O2-deficient conditions. Red letters indicate the regeneration of NAD(P)+ from NAD(P)H. In rice plants, the blue pathways contribute to their tolerance to long-term O2 deficiency compared with the terrestrial plants. Some wetland plants such as rice also have a high ability to optimally regulate the pyruvate level by activation of pyrophosphate (PPi)-dependent phosphofructokinase (PFK-PPi) and pyruvate phosphate dikinase (PPDK) that consume PPi instead of ATP for energy conservation. Besides glycolysis, PPi is consumed to regulate the cytosolic pH by the tonoplast H+-pumping pyrophosphatase (H+-PPiase) instead of H+-ATPase in wetland plants. Although two independent pathways for sucrose degradation contribute to the regulation of glycolytic flux in both terrestrial and wetland plants, the UDP-dependent sucrose synthase (SuSy) pathway is regarded as energetically more advantageous for survival under O2-deficient conditions than the invertase (INV) pathway because here, PPi is utilized instead of ATP. Sugar supply to glycolysis through starch mobilization is observed in species with developed storage organs such as tuber, rhizome, and endosperm. In NAD(P)H regeneration during the metabolisms of 2-oxoglutarate and glutamate associated with γ-aminobutyric acid (GABA) production, the glutamate dehydrogenase (GDH) pathway without ATP consumption is more efficient in energy consumption than the NAD(P)H-dependent glutamine: 2-oxoglutarate aminotransferase (GOGAT) pathway with ATP consumption. The accumulation of some amino acids such as GABA, alanine, and glutamate play an important role in avoiding carbohydrate loss not only during O2-deficient conditions but also during the recovery phase of re-oxygenation after hypoxia/anoxia. Alanine accumulation by alanine aminotransferase (AlaAT) can operate non-circular TCA-cycle and gluconeogenesis under O2 deficiency and re-oxygenation. ADH, alcohol dehydrogenase; AlaAT, alanine aminotransferase; ALDH, acetaldehyde dehydrogenase; AspAT, aspartate aminotransferase; CoASH, coenzyme A; FK, fructokinase; GABA-T, GABA transaminase; GAD, glutamate decarboxylase; GHBDH, γ-aminobutyrate dehydrogenase; Glucose-1-P, glucose-1-phosphate; GS, glutamine synthetase; HXK, hexokinase; LDH lactate dehydrogenase; MDH, malate dehydrogenase; PCK, phosphoenolpyruvate carboxykinase; PDC, pyruvate decarboxylase; PDH; pyruvate dehydrogenase; PEPC, phosphoenolpyruvate carboxylase; PFK, ATP-dependent phosphofructokinase; PFK-PPi, PPi-dependent phosphofructokinase; PGI, phosphoglucoisomerase; PGM, phosphoglucomutase; Pi, phosphate; PK, pyruvate kinase; PPDK, pyruvate Pi dikinase; SSADH, succinate semialdehyde dehydrogenase; Starch Pase, starch phosphorylase; TCA, tricarboxylic acid; UDP, uridine diphosphate; UGPPase, UDP-glucose pyrophosphorylase; UTP, uridine triphosphate. (From ; an open access article distributed under the terms of the Creative Commons CC BY license).
